Category: Lipomucopolysaccharidosis
Organism: Homo sapiens
Source: DisGeNet, disease

Members (2):
- MCOLN1, NEU1